Reaction catalysed:
- D-allose(out) + ATP + H2O = D-allose(in) + ADP + phosphate + H(+)
Rhea reactions: D-allose(out) + ATP + H2O = D-allose(in) + ADP + phosphate + H(+) (RHEA:29799)

Swiss-Prot proteins (1 in 1 organisms):
- Escherichia coli (strain K12): alsA (P32721)

This is EC 7.5.2.8, ABC-type D-allose transporter.
Other names: D-allose ABC transporter; D-allose transporting ATPase
Class: Translocases (EC 7.-.-.-) > Catalysing the translocation carbohydrates and their derivatives (EC 7.5.-.-) > Linked to the hydrolysis of a nucleoside triphosphate (EC 7.5.2.-)
Comments:
- ATP-binding cassette (ABC) type transporter, characterized by the presence of two similar ATP-binding domains/proteins and two integral membrane domains/proteins.
- The enzyme from the bacterium Escherichia coli interacts with an extracytoplasmic substrate binding protein and mediates the high affinity uptake of D-allose, which can be used by the bacterium as a sole carbon source.
- Formerly EC 3.6.3.17.
